# ribonuclease D
EC 3.1.13.5
Class: Hydrolases > Acting on ester bonds > Exoribonucleases producing 5'-phosphomonoesters
Also called: RNase D

Reaction:
Exonucleolytic cleavage that removes extra residues from the 3'-terminus of tRNA to produce 5'-mononucleotides

Comment:
Requires divalent cations for activity (Mg2+, Mn2+ or Co2+). Alteration of the 3'-terminal base has no effect on the rate of hydrolysis whereas modification of the 3'-terminal sugar has a major effect. tRNA terminating with a 3'-phosphate is completely inactive [3]. This enzyme can convert a tRNA precursor into a mature tRNA [2].

Orthologs:
ribonuclease D (rnd, K03684): E. coli rnd

History:
EC 3.1.13.5 created 2006

References:
Ghosh RK and Deutscher MP. Identification of an Escherichia coli nuclease acting on structurally altered transfer RNA molecules. J Biol Chem 253:997-1000 (1978) PMID:342522
Cudny H et al. Escherichia coli RNase D. Purification and structural characterization of a putative processing nuclease. J Biol Chem 256:5627-32 (1981) PMID:6263885
Cudny H et al. Escherichia coli RNase D. Catalytic properties and substrate specificity. J Biol Chem 256:5633-7 (1981) PMID:6263886
Zhang JR and Deutscher MP. Cloning, characterization, and effects of overexpression of the Escherichia coli rnd gene encoding RNase D. J Bacteriol 170:522-7 (1988) PMID:2828310
